Regulon: L20_leader regulon
Species: Lactobacillus rhamnosus GG
Database: RegPrecise 3
Biological process: Ribosome biogenesis
Regulator family: RF00558
Regulog: L20_leader - Lactobacillaceae
Regulator type: RNA regulatory element
Size: 3 genes in 1 operons
Method: comparative genomics reconstruction; positions are relative to the first gene's start codon

Regulated operons:
- infC-rpmI-rplT. Element: TGAGAAAAAGCAGAA... at -192 (score 52.2). Genes: infC (LGG_01747): Translation initiation factor 3; rpmI (LGG_01746): LSU ribosomal protein L35p; rplT (LGG_01745): LSU ribosomal protein L20p.
